SLC19 family of vitamin transporters
Class: transporter

Members:
- Reduced folate transporter 1: SLC19A1 (solute carrier family 19 member 1)
- Thiamine transporter 1: SLC19A2 (solute carrier family 19 member 2)
- Thiamine transporter 2: SLC19A3 (solute carrier family 19 member 3)